Organism: Arabidopsis thaliana
Source: GreenCells
Tissue: root

Markers from single-cell data (lncRNA) (113):
- STRG.18713
- EL0181
- STRG.12166
- ATHA_LNC000545
- ATHA_LNC000246
- AT1G29785 (ncRNA)
- STRG.14149
- STRG.12328
- STRG.6433
- ATHA_LNC000454
- ATHA_LNC000485
- STRG.8749
- AT1G75295 (ncRNA)
- STRG.20770
- STRG.2972
- STRG.11006
- STRG.14684
- AT2G21187 (ncRNA)
- URS000148CAC6_3702.56269
- AT1G33415 (ncRNA)
- ATHA_LNC000163
- STRG.12108
- ATHA_LNC000030
- STRG.14647
- ATHA_LNC000558
- STRG.11353
- STRG.17604
- ATHA_LNC000532
- AT3G06355 (ncRNA)
- STRG.5933
- STRG.10968
- STRG.6642
- AT1G08173 (ncRNA)
- STRG.21711
- STRG.8298
- AT1G29357 (ncRNA)
- ATHA_LNC000689
- AT1G76878 (ncRNA)
- STRG.7041
- AT5G08835 (ncRNA)
- ATHA_LNC000143
- EL0089
- ATHA_LNC000373
- STRG.22389
- ATHA_LNC000287
- STRG.20123
- ATHA_LNC000730
- ATHA_LNC000415
- AT1G07128 (ncRNA)
- ATHA_LNC000320
- STRG.12441
- ATHA_LNC000173
- STRG.10384
- ATHA_LNC000044
- STRG.13682
- ATHA_LNC000623
- STRG.11095
- ATHA_LNC000007
- ATHA_LNC000361
- ATHA_LNC000441
- STRG.18497
- STRG.3123
- STRG.21318
- STRG.12056
- AT5G65575 (ncRNA)
- AT5G66558 (ncRNA)
- ATHA_LNC000082
- AT1G04247 (ncRNA)
- AT3G04115 (ncRNA)
- ATHA_LNC000161
- AT1G25098 (ncRNA)
- AT2G24755 (ncRNA)
- AT1G05557 (ncRNA)
- AT3G27990 (ncRNA)
- STRG.9619
- ATHA_LNC000622
- EL0194
- STRG.15194
- AT4G01593 (ncRNA)
- STRG.7160
- EL0105
- ATHA_LNC000749
- STRG.10495
- STRG.15127
- AT2G26692 (ncRNA)
- ATHA_LNC000339
- ATHA_LNC000642
- ATHA_LNC000036
- AT3G02895 (ncRNA)
- ATHA_LNC000310
- AT4G39838 (ncRNA)
- ATHA_LNC000490
- AT2G31751 (ncRNA)
- AT2G26355 (ncRNA)
- STRG.5095
- STRG.12761
- AT1G67792 (ncRNA)
- STRG.13438
- ATHA_LNC000151
- ATHA_LNC000731
- ATHA_LNC000600
- AT1G04295 (ncRNA)
- AT1G48698 (ncRNA)
- AT2G42365 (ncRNA)
- STRG.1956
- ATHA_LNC000362
- STRG.6547
- ATHA_LNC000158
- AT3G01795 (ncRNA)
- AT3G01202 (ncRNA)
- AT1G72855 (ncRNA)
- STRG.3677
- ATHA_LNC000278

Cell type: Cortex, root
